Reaction: Pyruvate + H+ + L-Lysine + NADPH <-> H2O + NADP+ + N5-(L-1-Carboxyethyl)-L-lysine (SABIO-RK)
MetaNetX Reaction: MNXR133710

Lactococcus lactis subsp. lactis: N5-(carboxyethyl)ornithine synthase (EC 1.5.1.24), ceo (P15244). Source: N5-(L-1-carboxyethyl)-L-ornithine:NADP+ oxidoreductase from Streptococcus lactis. Purification and partial characterization (PMID 2498334).
  - Pyruvate + L-Lysine + NADPH => N5-(L-1-Carboxyethyl)-L-lysine + H2O + NADP+; rate law Michaelis-Menten; pH 7, 22 °C; concentration(NADPH) 0.0001 M, concentration(L-Lysine) 0 to 0.01 M, Vmax 9.833e-05 mol s^-1 g^-1, concentration(Pyruvate) 0.002 M, Km(L-Lysine) 1.82e-05 M